Pathway: tRNA-queuosine biosynthesis
Organism: Escherichia coli O1:K1 / APEC

Class: tRNA modification

Member: S-adenosylmethionine:tRNA ribosyltransferase-isomerase, gene queA (Ecok1_03710), UniProt A1A875, EC 2.4.99.17
  7-aminomethyl-7-carbaguanosine(34) in tRNA + S-adenosyl-L-methionine = epoxyqueuosine(34) in tRNA + adenine + L-methionine + 2 H(+) [RHEA:32155]
  Location: Cytoplasm
  Function: Transfers and isomerizes the ribose moiety from AdoMet to the 7-aminomethyl group of 7-deazaguanine (preQ1-tRNA) to give epoxyqueuosine (oQ-tRNA).
  Evidence for the pathway: by sequence model
Member: NADPH-dependent 7-cyano-7-deazaguanine reductase, gene queF (Ecok1_27270), UniProt A1AEY1, EC 1.7.1.13
  7-aminomethyl-7-carbaguanine + 2 NADP(+) = 7-cyano-7-carbaguanine + 2 NADPH + 3 H(+) [RHEA:13409]
  Location: Cytoplasm
  Evidence for the pathway: by sequence model
Member: Queuine tRNA-ribosyltransferase, gene tgt (Ecok1_03720), UniProt A1A876, EC 2.4.2.29
  7-aminomethyl-7-carbaguanine + guanosine(34) in tRNA = 7-aminomethyl-7-carbaguanosine(34) in tRNA + guanine [RHEA:24104]
  Cofactors: Zn(2+)
  Function: Catalyzes the base-exchange of a guanine (G) residue with the queuine precursor 7-aminomethyl-7-deazaguanine (PreQ1) at position 34 (anticodon wobble position) in tRNAs with GU(N) anticodons (tRNA-Asp, -Asn, -His and -Tyr). Catalysis occurs through a double-displacement mechanism. The nucleophile active site attacks the C1' of nucleotide 34 to detach the guanine base from the RNA, forming a covalent enzyme-RNA intermediate. The proton acceptor active site deprotonates the incoming PreQ1, allowing a nucleophilic attack on the C1' of the ribose to form the product. After dissociation, two additional enzymatic reactions on the tRNA convert PreQ1 to queuine (Q), resulting in the hypermodified nucleoside queuosine (7-(((4,5-cis-dihydroxy-2-cyclopenten-1-yl)amino)methyl)-7-deazaguanosine).
  Evidence for the pathway: by sequence model
